Automatic matches of the figure's words to Homo sapiens gene names (unchecked): MYC, CD44, E2F4, TGFB1

Caption: Potential HA signalling pathway mediated by CD44 and TGF-β1 receptors. Microarray and PCR analysis showed that several TGF-β1 intermediates, including the transcription factors c-Myc and E2F4, are upregulated following HA treatment. HA-induced signalling may be mediated by HA binding to CD44, which is known to bind to and activate the TGF-β1 receptor. (Online version in colour.)
Paper: Identification of potential biophysical and molecular signalling mechanisms underlying hyaluronic acid enhancement of cartilage formation. Donald J. Responte, et al. J R Soc Interface. 2012 Dec 7;9(77):3564-3573. PMC3481566, F5
Pathway figure: Potential HA signalling pathway mediated by CD44 and TGFB1 receptors
